Cd247: innate immunity interactions
Curated in InnateDB. Organism: Mus musculus.

Stat4 interacts with Cd247 (transcriptional regulation; Cd247 dna). chromatin immunoprecipitation array, CD4-positive helper T cell, PMID 19710469
Syk physically interacts with Cd247 (physical interaction). affinity chromatography technology, monocyte, spleen, PMID 15143214
Zap70 physically interacts with Cd247 (physical interaction). affinity chromatography technology, monocyte, spleen, PMID 15143214